L-arginine biosynthesis in Granulibacter bethesdensis (strain ATCC BAA-1260 / CGDNIH1)

Class: Amino-acid biosynthesis

Sub-pathway: L-arginine from L-ornithine and carbamoyl phosphate
Step 2 of 3: Argininosuccinate synthase, gene argG (GbCGDNIH1_0263), UniProt Q0BVJ1, EC 6.3.4.5
  L-citrulline + L-aspartate + ATP = 2-(N(omega)-L-arginino)succinate + AMP + diphosphate + H(+) [RHEA:10932]
  Location: Cytoplasm
  Evidence for the pathway: by sequence model

Sub-pathway: N(2)-acetyl-L-ornithine from L-glutamate
Step 2 of 4: Acetylglutamate kinase, gene argB (GbCGDNIH1_0734), UniProt Q0BU70, EC 2.7.2.8
  N-acetyl-L-glutamate + ATP = N-acetyl-L-glutamyl 5-phosphate + ADP [RHEA:14629]
  Location: Cytoplasm
  Evidence for the pathway: by sequence model
